Signaling pathways activated by mito-DAMPs
Monoamine oxidases: A missing link between mitochondria and inflammation in chronic diseases ?. Lise Beucher, et al. Redox Biol. 2024 Nov;77(NA). PMC11525629, F1

Signaling pathways activated by mito-DAMPs. Upon mitochondrial damage, mito-DAMPs such as mtDNA, mtRNA, cardiolipin or ATP are able to stimulate cellular inflammatory pathways. Mitochondrial nucleic acids (mtDNA and mtRNA) are released into the cytoplasm, where they activate several cytosolic immune sensors. Cytosolic mtRNA is detected by Retinoic acid-Inducible Gene I (RIG-I), which activates Mitochondrial Antiviral-Signaling protein (MAVS), leading to the activation of Interferon Regulatory Factors 3 and 7 (IRF3 and IRF7) and the subsequent induction of a type I interferon (IFN) response. Cytosolic mtDNA activates cyclic GMP-AMP synthase (cGAS), which catalyzes the production of cyclic GMP-AMP (cGAMP). cGAMP binds to and activates the STING pathway, leading to the transcription of IFN and inflammatory genes via NF-κB. mtDNA can also be recognized by Toll-like receptor 9 (TLR9) within the endosomal/lysosomal compartment. Upon binding to hypomethylated CpG-DNA, TLR9 triggers downstream signaling cascades involving MyD88, ultimately leading to the expression of inflammatory genes. Oxidized mtDNA or cardiolipin can also activate NLRP3 and AIM2 inflammasomes, leading to the recruitment and activation of caspase-1. Activated caspase-1 cleaves pro-IL-1β and pro-IL-18 into their mature forms, which are then secreted, promoting an immune response. ATP through P2X7R is also a potent activator of NLRP3 inflammasome

Text mining of the figure suggests these Homo sapiens genes: MAVS, IRF7, IRF3, TLR9, CGAS, NLRP3, MYD88, AIM2
